smtnl (ZFIN:ZDB-GENE-040212-1)
GO-CAM causal activity model. Organism: Danio rerio.

Annotated activities:
- smtnl2 has actin binding [direct assay: PMID 14706655]
- smtnl2 acts causally upstream of or within chordate embryonic development [mutant phenotype: PMID 14706655]